Organism: Homo sapiens

Complexes listed under this subunit:
1. [this subunit] x2 [PDB; PDB:8u8b, PDB:6vp6, PDB:2zej, PDB:6ojf, PDB:9c76, PDB:6dlp, PDB:6vp8, PDB:6xaf]

Subunit: LRRK2